L-arabinose degradation III

Source: MetaCyc pathway diagram

Processes:
1. NAD(P)+ + L-arabinofuranose => L-arabinono-1,4-lactone + H+ + NAD(P)H
   catalysed by: AraA; Gdh
2. L-arabinono-1,4-lactone + H2O => H+ + L-arabinonate
   catalysed by: AraB
3. L-arabinonate => 2-dehydro-3-deoxy-L-arabinonate + H2O
   catalysed by: D-xylonate dehydratase; AraC
4. 2-dehydro-3-deoxy-L-arabinonate => H2O + 2,5-dioxopentanoate
   catalysed by: AraD; 2-keto-3-deoxy-L-lyxonate dehydratase
5. NAD(P)+ + 2,5-dioxopentanoate + H2O => 2 H+ + 2-oxoglutarate + NAD(P)H
   catalysed by: 2-ketoglutarate semialdehyde dehydrogenase; AraE
6. L-arabinofuranose => L-arabinopyranose

Identifier: PWY-5517
